Reaction: ATP:5-fluorodeoxyuridine-diphosphate phosphotransferase
KEGG reaction R11895

## Equation
ATP + 5-Fluorodeoxyuridine diphosphate <=> ADP + 5-Fluorodeoxyuridine triphosphate

## Compounds
* ATP (C00002, C10H16N5O13P3)
* ADP (C00008, C10H15N5O10P2)
* 5-Fluorodeoxyuridine diphosphate (C21750, C9H13FN2O11P2)
* 5-Fluorodeoxyuridine triphosphate (C21751, C9H14FN2O14P3)

## Substrate-product pairs
* ATP / ADP (RC00002)
* 5-Fluorodeoxyuridine diphosphate / 5-Fluorodeoxyuridine triphosphate (RC00002)

## Pathways
* Drug metabolism - other enzymes (map00983)

## Enzymes
* nucleoside-diphosphate kinase (EC 2.7.4.6)

## Orthologs
* nucleoside-diphosphate kinase (ndk, NME, K00940): human NME6, NME7, NME1, NME2, NME3, NME4, NME1-NME2, NME5; budding yeast YNK1; Arabidopsis NDPK1, NDPK3, AT4G23900, NDPK2; E. coli ndk
